Organism: Homo sapiens
Source: CellChatDB complex, role

Members (10):
APCDD1, BAMBI, ENPP1, HHIP, IL17RD, PTPRB, PTPRF, RNF43, TIE1, ZNRF3

Category: co_I_receptor